Curated chemical-gene interactions, Comparative Toxicogenomics Database
Organism: organism not stated

The compound binds to protein:
- AR (PMID 25349334)

Compound: 4'-hydroxyflavanone (MeSH C561123)
